miR-506 inhibited the expression of LHX2, which hampered TCF4 expression and inactivated the Wnt/Beta-catenin signaling pathway, consequently inhibiting tumor growth and metastasis in NPC
MicroRNA-506 inhibits tumor growth and metastasis in nasopharyngeal carcinoma through the inactivation of the Wnt/β-catenin signaling pathway by down-regulating LHX2. Tian-Song Liang, et al. J Exp Clin Cancer Res. 2019;38:97. PMC6385449, Fig. 13

miR-506 inhibited the expression of LHX2, which hampered TCF4 expression and inactivated the Wnt/β-catenin signaling pathway, consequently inhibiting tumor growth and metastasis in NPC

Text mining of the figure suggests these Homo sapiens genes: LHX2, CTNNB1, TCF4, CDH1
